Respiration

ModelSEED model template for mycobacteria. Each reaction is followed by the functional roles that bring it into a model.

O2 + 4 Cytochrome c2+ <=> 2 H2O + 4 Cytochrome c3+ (rxn00058; conditional)
  requires: cb-type cytochrome c oxidase subunit IV [EC:1.9.3.1] OR Alternative cytochrome c oxidase polypeptide CoxN (EC 1.9.3.1) OR Cytochrome c oxidase polypeptide II (EC 1.9.3.1) OR Cytochrome c oxidase polypeptide Vb, mitochondrial precursor (EC 1.9.3.1) OR Cytochrome c oxidase polypeptide Va, mitochondrial precursor (EC 1.9.3.1) OR Cytochrome c oxidase subunit CcoP (EC 1.9.3.1) OR Alternative cytochrome c oxidase polypeptide CoxO (EC 1.9.3.1) OR Alternative cytochrome c oxidase polypeptide CoxM (EC 1.9.3.1) OR Cytochrome c oxidase, subunit IV (EC 1.9.3.1) OR Cytochrome c oxidase polypeptide I (EC 1.9.3.1) OR Cytochrome c oxidase subunit 2a (EC 1.9.3.1) OR Cytochrome c oxidase polypeptide VIa-liver, mitochondrial precursor (EC 1.9.3.1) OR Alternative cytochrome c oxidase polypeptide CoxP (EC 1.9.3.1) OR Cytochrome c oxidase polypeptide IV(EC 1.9.3.1) OR Cytochrome c oxidase polypeptide IIA (EC 1.9.3.1) OR Cytochrome c oxidase subunit CcoQ (EC 1.9.3.1) OR Cytochrome c oxidase polypeptide VIIc, mitochondrial precursor (EC 1.9.3.1) OR Cytochrome c oxidase subunit CcoO (EC 1.9.3.1) OR Cytochrome c oxidase subunit CcoN (EC 1.9.3.1) OR Cytochrome c oxidase polypeptide III (EC 1.9.3.1) OR cytochrome-c oxidase (EC 1.9.3.1)
Citrate <=> Isocitrate (rxn00973; conditional)
  requires: Aconitate hydratase small subunit (EC 4.2.1.3) AND Aconitate hydratase 2 (EC 4.2.1.3) AND 2-methylisocitrate dehydratase (EC 4.2.1.99) AND Aconitate hydratase (EC 4.2.1.3) AND Aconitate hydratase large subunit (EC 4.2.1.3)
NADP + H+ + Reducedferredoxin <=> NADPH + Oxidizedferredoxin (rxn05937; conditional)
  requires: Ferredoxin--NADP(+) reductase (EC 1.18.1.2) OR Ferredoxin--NADP(+) reductase, actinobacterial (eukaryote-like) type (EC 1.18.1.2)
NADP + Protein dithiol <=> NADPH + H+ + Protein disulfide (rxn06526; conditional)
  requires: Cytochrome c-type biogenesis protein DsbD, protein-disulfide reductase (EC 1.8.1.8)
NADH + H+ + d-biotin d-sulfoxide <=> H2O + NAD + BIOT (rxn08178; conditional)
  requires: Biotin sulfoxide reductase (EC 1.-.-.-)
NADPH + H+ + Ubiquinone-8 => NADP + Ubiquinol-8 (rxn08977; conditional)
  requires: NAD(P)H-quinone oxidoreductase chain K (EC 1.6.5.2) AND NAD(P)H-quinone oxidoreductase subunit 3 (EC 1.6.5.2) AND NAD(P)H-quinone oxidoreductase chain 5 (EC 1.6.5.2) AND NAD(P)H-quinone oxidoreductase chain J (EC 1.6.5.2) AND NAD(P)H-quinone oxidoreductase chain H (EC 1.6.5.2) AND NAD(P)H-quinone oxidoreductase chain I (EC 1.6.5.2)
0.5 O2 [inside] + 4 H+ [inside] + 2 Cytochrome c2+ [inside] <=> H2O [inside] + 4 H+ [outside] + 2 Cytochrome c3+ [inside] (rxn10043; conditional)
  requires: Cytochrome c oxidase polypeptide I (EC 1.9.3.1) AND Cytochrome c oxidase, subunit IV (EC 1.9.3.1) AND Cytochrome c oxidase polypeptide II (EC 1.9.3.1) AND Cytochrome c oxidase polypeptide III (EC 1.9.3.1)
0.5 O2 [inside] + 4 H+ [inside] + mql7 [inside] => H2O [inside] + 4 H+ [outside] + Menaquinone 7 [inside] (rxn10046; conditional)
  requires: AA3-600 quinol oxidase subunit I AND AA3-600 quinol oxidase subunit IIII AND AA3-600 quinol oxidase subunit II AND AA3-600 quinol oxidase subunit IV
DMSO + Menaquinol 8 <=> H2O + Methyl sulfide + Menaquinone 8 (rxn08354; conditional)
  requires: Anaerobic dimethyl sulfoxide reductase chain B (EC 1.8.99.-) AND Anaerobic dimethyl sulfoxide reductase chain C (EC 1.8.99.-) AND Anaerobic dimethyl sulfoxide reductase chain A (EC 1.8.99.-)
NADPH + H+ + Menaquinone 8 => NADP + Menaquinol 8 (rxn08978; conditional)
  requires: NAD(P)H-quinone oxidoreductase chain K (EC 1.6.5.2) AND NAD(P)H-quinone oxidoreductase subunit 3 (EC 1.6.5.2) AND NAD(P)H-quinone oxidoreductase chain 5 (EC 1.6.5.2) AND NAD(P)H-quinone oxidoreductase chain J (EC 1.6.5.2) AND NAD(P)H-quinone oxidoreductase chain H (EC 1.6.5.2) AND NAD(P)H-quinone oxidoreductase chain I (EC 1.6.5.2)
H+ + (CH3)3NO + Menaquinol 8 <=> H2O + (CH3)3N + Menaquinone 8 (rxn09313; conditional)
  requires: Anaerobic dimethyl sulfoxide reductase chain B (EC 1.8.99.-) AND Anaerobic dimethyl sulfoxide reductase chain C (EC 1.8.99.-) AND Anaerobic dimethyl sulfoxide reductase chain A (EC 1.8.99.-)
NADH [inside] + 3 H+ [inside] + Menaquinone 8 [inside] => NAD [inside] + 2 H+ [outside] + Menaquinol 8 [inside] (rxn10123; conditional)
  requires: (NADH-quinone oxidoreductase subunit 15 (EC 1.6.99.5) AND NADH-quinone oxidoreductase chain F 2 (EC 1.6.99.5)) OR NADH oxidase (EC 1.6.99.3) OR (NAD(P)H-quinone oxidoreductase chain K (EC 1.6.5.2) AND NAD(P)H-quinone oxidoreductase subunit 3 (EC 1.6.5.2) AND NAD(P)H-quinone oxidoreductase chain 5 (EC 1.6.5.2) AND NAD(P)H-quinone oxidoreductase chain J (EC 1.6.5.2) AND NAD(P)H-quinone oxidoreductase chain H (EC 1.6.5.2) AND NAD(P)H-quinone oxidoreductase chain I (EC 1.6.5.2))
DMSO + 2-Demethylmenaquinol 8 <=> H2O + Methyl sulfide + 2-Demethylmenaquinone 8 (rxn08356; conditional)
  requires: Anaerobic dimethyl sulfoxide reductase chain B (EC 1.8.99.-) AND Anaerobic dimethyl sulfoxide reductase chain C (EC 1.8.99.-) AND Anaerobic dimethyl sulfoxide reductase chain A (EC 1.8.99.-)
NADPH + H+ + 2-Demethylmenaquinone 8 => NADP + 2-Demethylmenaquinol 8 (rxn08979; conditional)
  requires: NAD(P)H-quinone oxidoreductase chain K (EC 1.6.5.2) AND NAD(P)H-quinone oxidoreductase subunit 3 (EC 1.6.5.2) AND NAD(P)H-quinone oxidoreductase chain 5 (EC 1.6.5.2) AND NAD(P)H-quinone oxidoreductase chain J (EC 1.6.5.2) AND NAD(P)H-quinone oxidoreductase chain H (EC 1.6.5.2) AND NAD(P)H-quinone oxidoreductase chain I (EC 1.6.5.2)
H+ + (CH3)3NO + 2-Demethylmenaquinol 8 <=> H2O + (CH3)3N + 2-Demethylmenaquinone 8 (rxn09315; conditional)
  requires: Anaerobic dimethyl sulfoxide reductase chain B (EC 1.8.99.-) AND Anaerobic dimethyl sulfoxide reductase chain C (EC 1.8.99.-) AND Anaerobic dimethyl sulfoxide reductase chain A (EC 1.8.99.-)
NADH [inside] + 3.8 H+ [inside] + 2-Demethylmenaquinone 8 [inside] <=> NAD [inside] + 2.8 H+ [outside] + 2-Demethylmenaquinol 8 [inside] (rxn10124; conditional)
  requires: (NADH-quinone oxidoreductase subunit 15 (EC 1.6.99.5) AND NADH-quinone oxidoreductase chain F 2 (EC 1.6.99.5)) OR NADH oxidase (EC 1.6.99.3) OR (NAD(P)H-quinone oxidoreductase chain K (EC 1.6.5.2) AND NAD(P)H-quinone oxidoreductase subunit 3 (EC 1.6.5.2) AND NAD(P)H-quinone oxidoreductase chain 5 (EC 1.6.5.2) AND NAD(P)H-quinone oxidoreductase chain J (EC 1.6.5.2) AND NAD(P)H-quinone oxidoreductase chain H (EC 1.6.5.2) AND NAD(P)H-quinone oxidoreductase chain I (EC 1.6.5.2))